Pathway figure: Chitotriosidase in the Pathogenesis of Inflammation, Interstitial Lung Diseases and COPD
Paper: Chitotriosidase in the Pathogenesis of Inflammation, Interstitial Lung Diseases and COPD. Soo Jung Cho, et al. Allergy Asthma Immunol Res. 2015 Jan;7(1):14-21. PMC4274464, F1
Automatic matches of the figure's words to Homo sapiens gene names (unchecked): SMAD3, SMAD1, TGFB3, CHIT1, SMAD2, TGFB1, TGFB2, SMAD4, SMAD7, SMAD5, SMAD6, SMAD9

Caption: . Schematic illustration on chitotriosidase (CHIT1) regulation of TGF-β pathway. CHIT1 enhances the effect of TGF-β through the induction of TGF-β receptors expression (both type I and type II) and TGF-β signaling. In the preliminary studies in our laboratory suggest that CHIT1 could bind with a transcription factor such as FoxO3a, or TGF-β receptor associated protein 1 (TGFBRAP1) (unpublished data), modulates TGF-β-stimulated canonical (Smads-dependent) and/or non-canonical MAPK/Erk or Akt signaling. Erk or Akt activation generally increases cell survival or proliferation, that might contribute to the development of tissue fibrosis together with increased expression of profibrotic mediators and extracellular matrix protein accumulation. The exact role and mechanism of CHIT1 in this regulation (such as receptor or interacting proteins of CHIT1) need to be determined in future studies.
